Pathway: N-acetylneuraminate degradation
Organism: Streptococcus pyogenes serotype M4 (strain MGAS10750)

Class: Amino-sugar metabolism

Sub-pathway: D-fructose 6-phosphate from N-acetylneuraminate
Step 3 of 5: N-acetylmannosamine-6-phosphate 2-epimerase, gene nanE (MGAS10750_Spy0206), UniProt Q1J8K5, EC 5.1.3.9
  an N-acyl-D-mannosamine 6-phosphate => an N-acyl-D-glucosamine 6-phosphate [RHEA:23932]
  aldehydo-N-acetyl-D-mannosamine 6-phosphate => N-acetyl-D-glucosamine 6-phosphate [RHEA:25257]
  Function: Epimerase involved in the degradation of sialic acid. Converts N-acetylmannosamine-6-phosphate (ManNAc-6-P) to N-acetylglucosamine-6-phosphate (GlcNAc-6-P).
  Evidence for the pathway: by sequence model
